Pathway: peroxisomal fatty acid beta-oxidation
Organism: Saccharomyces cerevisiae (strain ATCC 204508 / S288c) (Baker's yeast)

Class: Lipid metabolism

Member: Acyl-coenzyme A oxidase, gene POX1 (YGL205W), UniProt P13711, EC 1.3.3.6
  a 2,3-saturated acyl-CoA + O2 = a (2E)-enoyl-CoA + H2O2 [RHEA:38959]
  Cofactors: FAD
  Location: Peroxisome
